Curated chemical-gene interactions, Comparative Toxicogenomics Database (part 45 of 110)
Organism: Homo sapiens

- [NOG protein co-treated with p-Chloromercuribenzoic Acid co-treated with the compound co-treated with 4-(5-benzo(1,3)dioxol-5-yl-4-pyridin-2-yl-1H-imidazol-2-yl)benzamide] results in increased expression of INPP5D mRNA (PMID 27188386)
- [NOG protein co-treated with Phenylmercuric Acetate co-treated with the compound co-treated with 4-(5-benzo(1,3)dioxol-5-yl-4-pyridin-2-yl-1H-imidazol-2-yl)benzamide] results in increased expression of INPP5D mRNA (PMID 27188386)
- [NOG protein co-treated with Valproic Acid co-treated with the compound co-treated with 4-(5-benzo(1,3)dioxol-5-yl-4-pyridin-2-yl-1H-imidazol-2-yl)benzamide] results in increased expression of INPP5D mRNA (PMID 27188386)
- [NOG protein co-treated with Valproic Acid co-treated with the compound co-treated with 4-(5-benzo(1,3)dioxol-5-yl-4-pyridin-2-yl-1H-imidazol-2-yl)benzamide] results in increased expression of INPP5F mRNA (PMID 27188386)
- [NOG protein co-treated with Panobinostat co-treated with the compound co-treated with 4-(5-benzo(1,3)dioxol-5-yl-4-pyridin-2-yl-1H-imidazol-2-yl)benzamide] results in increased expression of INSC mRNA (PMID 27188386)
- [NOG protein co-treated with trichostatin A co-treated with the compound co-treated with 4-(5-benzo(1,3)dioxol-5-yl-4-pyridin-2-yl-1H-imidazol-2-yl)benzamide] results in increased expression of INSC mRNA (PMID 27188386)
- [NOG protein co-treated with Valproic Acid co-treated with the compound co-treated with 4-(5-benzo(1,3)dioxol-5-yl-4-pyridin-2-yl-1H-imidazol-2-yl)benzamide] results in increased expression of INSC mRNA (PMID 27188386)
- [NOG protein co-treated with Vorinostat co-treated with the compound co-treated with 4-(5-benzo(1,3)dioxol-5-yl-4-pyridin-2-yl-1H-imidazol-2-yl)benzamide] results in increased expression of INSC mRNA (PMID 27188386)
- [NOG protein co-treated with mercuric bromide co-treated with the compound co-treated with 4-(5-benzo(1,3)dioxol-5-yl-4-pyridin-2-yl-1H-imidazol-2-yl)benzamide] results in decreased expression of INSIG1 mRNA (PMID 27188386)
- [NOG protein co-treated with p-Chloromercuribenzoic Acid co-treated with the compound co-treated with 4-(5-benzo(1,3)dioxol-5-yl-4-pyridin-2-yl-1H-imidazol-2-yl)benzamide] results in decreased expression of INSIG1 mRNA (PMID 27188386)
- [NOG protein co-treated with Phenylmercuric Acetate co-treated with the compound co-treated with 4-(5-benzo(1,3)dioxol-5-yl-4-pyridin-2-yl-1H-imidazol-2-yl)benzamide] results in decreased expression of INSIG1 mRNA (PMID 27188386)
- [NOG protein co-treated with Phenylmercuric Acetate co-treated with the compound co-treated with 4-(5-benzo(1,3)dioxol-5-yl-4-pyridin-2-yl-1H-imidazol-2-yl)benzamide] results in increased expression of INSM1 mRNA (PMID 27188386)
- [NOG protein co-treated with Valproic Acid co-treated with the compound co-treated with 4-(5-benzo(1,3)dioxol-5-yl-4-pyridin-2-yl-1H-imidazol-2-yl)benzamide] results in decreased expression of INSM1 mRNA (PMID 27188386)
- [NOG protein co-treated with Phenylmercuric Acetate co-treated with the compound co-treated with 4-(5-benzo(1,3)dioxol-5-yl-4-pyridin-2-yl-1H-imidazol-2-yl)benzamide] results in increased expression of INTS11 mRNA (PMID 27188386)
- [NOG protein co-treated with Phenylmercuric Acetate co-treated with the compound co-treated with 4-(5-benzo(1,3)dioxol-5-yl-4-pyridin-2-yl-1H-imidazol-2-yl)benzamide] results in decreased expression of INTS6 mRNA (PMID 27188386)
- [NOG protein co-treated with trichostatin A co-treated with the compound co-treated with 4-(5-benzo(1,3)dioxol-5-yl-4-pyridin-2-yl-1H-imidazol-2-yl)benzamide] results in decreased expression of INTS6 mRNA (PMID 27188386)
- [NOG protein co-treated with Valproic Acid co-treated with the compound co-treated with 4-(5-benzo(1,3)dioxol-5-yl-4-pyridin-2-yl-1H-imidazol-2-yl)benzamide] results in decreased expression of INTS6 mRNA (PMID 27188386)
- [NOG protein co-treated with Valproic Acid co-treated with the compound co-treated with 4-(5-benzo(1,3)dioxol-5-yl-4-pyridin-2-yl-1H-imidazol-2-yl)benzamide] results in decreased expression of INTS7 mRNA (PMID 27188386)
- [NOG protein co-treated with Phenylmercuric Acetate co-treated with the compound co-treated with 4-(5-benzo(1,3)dioxol-5-yl-4-pyridin-2-yl-1H-imidazol-2-yl)benzamide] results in increased expression of IP6K3 mRNA (PMID 27188386)
- [NOG protein co-treated with Valproic Acid co-treated with the compound co-treated with 4-(5-benzo(1,3)dioxol-5-yl-4-pyridin-2-yl-1H-imidazol-2-yl)benzamide] results in increased expression of IP6K3 mRNA (PMID 27188386)
- [NOG protein co-treated with Phenylmercuric Acetate co-treated with the compound co-treated with 4-(5-benzo(1,3)dioxol-5-yl-4-pyridin-2-yl-1H-imidazol-2-yl)benzamide] results in decreased expression of IPO5 mRNA (PMID 27188386)
- [NOG protein co-treated with trichostatin A co-treated with the compound co-treated with 4-(5-benzo(1,3)dioxol-5-yl-4-pyridin-2-yl-1H-imidazol-2-yl)benzamide] results in decreased expression of IPO5 mRNA (PMID 27188386)
- [NOG protein co-treated with Valproic Acid co-treated with the compound co-treated with 4-(5-benzo(1,3)dioxol-5-yl-4-pyridin-2-yl-1H-imidazol-2-yl)benzamide] results in decreased expression of IPO5 mRNA (PMID 27188386)
- [NOG protein co-treated with trichostatin A co-treated with the compound co-treated with 4-(5-benzo(1,3)dioxol-5-yl-4-pyridin-2-yl-1H-imidazol-2-yl)benzamide] results in decreased expression of IPO9 mRNA (PMID 27188386)
- [NOG protein co-treated with trichostatin A co-treated with the compound co-treated with 4-(5-benzo(1,3)dioxol-5-yl-4-pyridin-2-yl-1H-imidazol-2-yl)benzamide] results in decreased expression of IPP mRNA (PMID 27188386)
- [NOG protein co-treated with Valproic Acid co-treated with the compound co-treated with 4-(5-benzo(1,3)dioxol-5-yl-4-pyridin-2-yl-1H-imidazol-2-yl)benzamide] results in decreased expression of IPP mRNA (PMID 27188386)
- [NOG protein co-treated with entinostat co-treated with the compound co-treated with 4-(5-benzo(1,3)dioxol-5-yl-4-pyridin-2-yl-1H-imidazol-2-yl)benzamide] results in increased expression of IPW mRNA (PMID 27188386)
- [NOG protein co-treated with mercuric bromide co-treated with the compound co-treated with 4-(5-benzo(1,3)dioxol-5-yl-4-pyridin-2-yl-1H-imidazol-2-yl)benzamide] results in decreased expression of IPW mRNA (PMID 27188386)
- [NOG protein co-treated with Panobinostat co-treated with the compound co-treated with 4-(5-benzo(1,3)dioxol-5-yl-4-pyridin-2-yl-1H-imidazol-2-yl)benzamide] results in decreased expression of IPW mRNA (PMID 27188386)
- [NOG protein co-treated with Phenylmercuric Acetate co-treated with the compound co-treated with 4-(5-benzo(1,3)dioxol-5-yl-4-pyridin-2-yl-1H-imidazol-2-yl)benzamide] results in decreased expression of IPW mRNA (PMID 27188386)
- [NOG protein co-treated with trichostatin A co-treated with the compound co-treated with 4-(5-benzo(1,3)dioxol-5-yl-4-pyridin-2-yl-1H-imidazol-2-yl)benzamide] results in decreased expression of IPW mRNA (PMID 27188386)
- [NOG protein co-treated with Valproic Acid co-treated with the compound co-treated with 4-(5-benzo(1,3)dioxol-5-yl-4-pyridin-2-yl-1H-imidazol-2-yl)benzamide] results in decreased expression of IPW mRNA (PMID 27188386)
- [NOG protein co-treated with mercuric bromide co-treated with the compound co-treated with 4-(5-benzo(1,3)dioxol-5-yl-4-pyridin-2-yl-1H-imidazol-2-yl)benzamide] results in decreased expression of IQCE mRNA (PMID 27188386)
- [NOG protein co-treated with Phenylmercuric Acetate co-treated with the compound co-treated with 4-(5-benzo(1,3)dioxol-5-yl-4-pyridin-2-yl-1H-imidazol-2-yl)benzamide] results in decreased expression of IQCH mRNA (PMID 27188386)
- [NOG protein co-treated with entinostat co-treated with the compound co-treated with 4-(5-benzo(1,3)dioxol-5-yl-4-pyridin-2-yl-1H-imidazol-2-yl)benzamide] results in increased expression of IQGAP1 mRNA (PMID 27188386)
- [NOG protein co-treated with Panobinostat co-treated with the compound co-treated with 4-(5-benzo(1,3)dioxol-5-yl-4-pyridin-2-yl-1H-imidazol-2-yl)benzamide] results in increased expression of IQGAP1 mRNA (PMID 27188386)
- [NOG protein co-treated with Phenylmercuric Acetate co-treated with the compound co-treated with 4-(5-benzo(1,3)dioxol-5-yl-4-pyridin-2-yl-1H-imidazol-2-yl)benzamide] results in increased expression of IQGAP1 mRNA (PMID 27188386)
- [NOG protein co-treated with trichostatin A co-treated with the compound co-treated with 4-(5-benzo(1,3)dioxol-5-yl-4-pyridin-2-yl-1H-imidazol-2-yl)benzamide] results in increased expression of IQGAP1 mRNA (PMID 27188386)
- [NOG protein co-treated with Valproic Acid co-treated with the compound co-treated with 4-(5-benzo(1,3)dioxol-5-yl-4-pyridin-2-yl-1H-imidazol-2-yl)benzamide] results in increased expression of IQGAP1 mRNA (PMID 27188386)
- [NOG protein co-treated with Valproic Acid co-treated with the compound co-treated with 4-(5-benzo(1,3)dioxol-5-yl-4-pyridin-2-yl-1H-imidazol-2-yl)benzamide] results in increased expression of IQGAP2 mRNA (PMID 27188386)
- [NOG protein co-treated with Phenylmercuric Acetate co-treated with the compound co-treated with 4-(5-benzo(1,3)dioxol-5-yl-4-pyridin-2-yl-1H-imidazol-2-yl)benzamide] results in decreased expression of IQSEC1 mRNA (PMID 27188386)
- [NOG protein co-treated with Phenylmercuric Acetate co-treated with the compound co-treated with 4-(5-benzo(1,3)dioxol-5-yl-4-pyridin-2-yl-1H-imidazol-2-yl)benzamide] results in decreased expression of IRAK1BP1 mRNA (PMID 27188386)
- [NOG protein co-treated with trichostatin A co-treated with the compound co-treated with 4-(5-benzo(1,3)dioxol-5-yl-4-pyridin-2-yl-1H-imidazol-2-yl)benzamide] results in decreased expression of IRAK1BP1 mRNA (PMID 27188386)
- [NOG protein co-treated with p-Chloromercuribenzoic Acid co-treated with the compound co-treated with 4-(5-benzo(1,3)dioxol-5-yl-4-pyridin-2-yl-1H-imidazol-2-yl)benzamide] results in decreased expression of IREB2 mRNA (PMID 27188386)
- [NOG protein co-treated with Phenylmercuric Acetate co-treated with the compound co-treated with 4-(5-benzo(1,3)dioxol-5-yl-4-pyridin-2-yl-1H-imidazol-2-yl)benzamide] results in decreased expression of IREB2 mRNA (PMID 27188386)
- [NOG protein co-treated with methylmercuric chloride co-treated with the compound co-treated with 4-(5-benzo(1,3)dioxol-5-yl-4-pyridin-2-yl-1H-imidazol-2-yl)benzamide] results in increased expression of IRF2BP2 mRNA (PMID 27188386)
- [NOG protein co-treated with Phenylmercuric Acetate co-treated with the compound co-treated with 4-(5-benzo(1,3)dioxol-5-yl-4-pyridin-2-yl-1H-imidazol-2-yl)benzamide] results in increased expression of IRF2BP2 mRNA (PMID 27188386)
- [NOG protein co-treated with trichostatin A co-treated with the compound co-treated with 4-(5-benzo(1,3)dioxol-5-yl-4-pyridin-2-yl-1H-imidazol-2-yl)benzamide] results in increased expression of IRF2BP2 mRNA (PMID 27188386)
- [NOG protein co-treated with Valproic Acid co-treated with the compound co-treated with 4-(5-benzo(1,3)dioxol-5-yl-4-pyridin-2-yl-1H-imidazol-2-yl)benzamide] results in increased expression of IRF2BP2 mRNA (PMID 27188386)
- [NOG protein co-treated with entinostat co-treated with the compound co-treated with 4-(5-benzo(1,3)dioxol-5-yl-4-pyridin-2-yl-1H-imidazol-2-yl)benzamide] results in increased expression of IRF2BPL mRNA (PMID 27188386)
- [NOG protein co-treated with Panobinostat co-treated with the compound co-treated with 4-(5-benzo(1,3)dioxol-5-yl-4-pyridin-2-yl-1H-imidazol-2-yl)benzamide] results in increased expression of IRF6 mRNA (PMID 27188386)
- [NOG protein co-treated with Phenylmercuric Acetate co-treated with the compound co-treated with 4-(5-benzo(1,3)dioxol-5-yl-4-pyridin-2-yl-1H-imidazol-2-yl)benzamide] results in increased expression of IRF6 mRNA (PMID 27188386)
- [NOG protein co-treated with trichostatin A co-treated with the compound co-treated with 4-(5-benzo(1,3)dioxol-5-yl-4-pyridin-2-yl-1H-imidazol-2-yl)benzamide] results in increased expression of IRF6 mRNA (PMID 27188386)
- [NOG protein co-treated with Valproic Acid co-treated with the compound co-treated with 4-(5-benzo(1,3)dioxol-5-yl-4-pyridin-2-yl-1H-imidazol-2-yl)benzamide] results in increased expression of IRF6 mRNA (PMID 27188386)
- [NOG protein co-treated with Valproic Acid co-treated with the compound co-treated with 4-(5-benzo(1,3)dioxol-5-yl-4-pyridin-2-yl-1H-imidazol-2-yl)benzamide] results in decreased expression of IRF7 mRNA (PMID 27188386)
- [NOG protein co-treated with Phenylmercuric Acetate co-treated with the compound co-treated with 4-(5-benzo(1,3)dioxol-5-yl-4-pyridin-2-yl-1H-imidazol-2-yl)benzamide] results in increased expression of IRF9 mRNA (PMID 27188386)
- [NOG protein co-treated with mercuric bromide co-treated with the compound co-treated with 4-(5-benzo(1,3)dioxol-5-yl-4-pyridin-2-yl-1H-imidazol-2-yl)benzamide] results in increased expression of IRS1 mRNA (PMID 27188386)
- [NOG protein co-treated with methylmercuric chloride co-treated with the compound co-treated with 4-(5-benzo(1,3)dioxol-5-yl-4-pyridin-2-yl-1H-imidazol-2-yl)benzamide] results in increased expression of IRS1 mRNA (PMID 27188386)
- [NOG protein co-treated with Phenylmercuric Acetate co-treated with the compound co-treated with 4-(5-benzo(1,3)dioxol-5-yl-4-pyridin-2-yl-1H-imidazol-2-yl)benzamide] results in increased expression of IRS1 mRNA (PMID 27188386)
- [NOG protein co-treated with trichostatin A co-treated with the compound co-treated with 4-(5-benzo(1,3)dioxol-5-yl-4-pyridin-2-yl-1H-imidazol-2-yl)benzamide] results in increased expression of IRS1 mRNA (PMID 27188386)
- [NOG protein co-treated with Valproic Acid co-treated with the compound co-treated with 4-(5-benzo(1,3)dioxol-5-yl-4-pyridin-2-yl-1H-imidazol-2-yl)benzamide] results in increased expression of IRS1 mRNA (PMID 27188386)
- [NOG protein co-treated with trichostatin A co-treated with the compound co-treated with 4-(5-benzo(1,3)dioxol-5-yl-4-pyridin-2-yl-1H-imidazol-2-yl)benzamide] results in increased expression of IRS2 mRNA (PMID 27188386)
- [NOG protein co-treated with belinostat co-treated with the compound co-treated with 4-(5-benzo(1,3)dioxol-5-yl-4-pyridin-2-yl-1H-imidazol-2-yl)benzamide] results in increased expression of IRX1 mRNA (PMID 27188386)
- [NOG protein co-treated with entinostat co-treated with the compound co-treated with 4-(5-benzo(1,3)dioxol-5-yl-4-pyridin-2-yl-1H-imidazol-2-yl)benzamide] results in increased expression of IRX1 mRNA (PMID 27188386)
- [NOG protein co-treated with methylmercuric chloride co-treated with the compound co-treated with 4-(5-benzo(1,3)dioxol-5-yl-4-pyridin-2-yl-1H-imidazol-2-yl)benzamide] results in increased expression of IRX1 mRNA (PMID 27188386)
- [NOG protein co-treated with Panobinostat co-treated with the compound co-treated with 4-(5-benzo(1,3)dioxol-5-yl-4-pyridin-2-yl-1H-imidazol-2-yl)benzamide] results in increased expression of IRX1 mRNA (PMID 27188386)
- [NOG protein co-treated with Phenylmercuric Acetate co-treated with the compound co-treated with 4-(5-benzo(1,3)dioxol-5-yl-4-pyridin-2-yl-1H-imidazol-2-yl)benzamide] results in decreased expression of IRX1 mRNA (PMID 27188386)
- [NOG protein co-treated with trichostatin A co-treated with the compound co-treated with 4-(5-benzo(1,3)dioxol-5-yl-4-pyridin-2-yl-1H-imidazol-2-yl)benzamide] results in increased expression of IRX1 mRNA (PMID 27188386)
- [NOG protein co-treated with belinostat co-treated with the compound co-treated with 4-(5-benzo(1,3)dioxol-5-yl-4-pyridin-2-yl-1H-imidazol-2-yl)benzamide] results in increased expression of IRX2 mRNA (PMID 27188386)
- [NOG protein co-treated with entinostat co-treated with the compound co-treated with 4-(5-benzo(1,3)dioxol-5-yl-4-pyridin-2-yl-1H-imidazol-2-yl)benzamide] results in increased expression of IRX2 mRNA (PMID 27188386)
- [NOG protein co-treated with methylmercuric chloride co-treated with the compound co-treated with 4-(5-benzo(1,3)dioxol-5-yl-4-pyridin-2-yl-1H-imidazol-2-yl)benzamide] results in increased expression of IRX2 mRNA (PMID 27188386)
- [NOG protein co-treated with Panobinostat co-treated with the compound co-treated with 4-(5-benzo(1,3)dioxol-5-yl-4-pyridin-2-yl-1H-imidazol-2-yl)benzamide] results in increased expression of IRX2 mRNA (PMID 27188386)
- [NOG protein co-treated with trichostatin A co-treated with the compound co-treated with 4-(5-benzo(1,3)dioxol-5-yl-4-pyridin-2-yl-1H-imidazol-2-yl)benzamide] results in increased expression of IRX2 mRNA (PMID 27188386)
- [NOG protein co-treated with Valproic Acid co-treated with the compound co-treated with 4-(5-benzo(1,3)dioxol-5-yl-4-pyridin-2-yl-1H-imidazol-2-yl)benzamide] results in increased expression of IRX2 mRNA (PMID 27188386)
- [NOG protein co-treated with entinostat co-treated with the compound co-treated with 4-(5-benzo(1,3)dioxol-5-yl-4-pyridin-2-yl-1H-imidazol-2-yl)benzamide] results in increased expression of IRX3 mRNA (PMID 27188386)
- [NOG protein co-treated with methylmercuric chloride co-treated with the compound co-treated with 4-(5-benzo(1,3)dioxol-5-yl-4-pyridin-2-yl-1H-imidazol-2-yl)benzamide] results in increased expression of IRX3 mRNA (PMID 27188386)
- [NOG protein co-treated with Panobinostat co-treated with the compound co-treated with 4-(5-benzo(1,3)dioxol-5-yl-4-pyridin-2-yl-1H-imidazol-2-yl)benzamide] results in increased expression of IRX3 mRNA (PMID 27188386)
- [NOG protein co-treated with trichostatin A co-treated with the compound co-treated with 4-(5-benzo(1,3)dioxol-5-yl-4-pyridin-2-yl-1H-imidazol-2-yl)benzamide] results in increased expression of IRX3 mRNA (PMID 27188386)
- [NOG protein co-treated with Valproic Acid co-treated with the compound co-treated with 4-(5-benzo(1,3)dioxol-5-yl-4-pyridin-2-yl-1H-imidazol-2-yl)benzamide] results in increased expression of IRX3 mRNA (PMID 27188386)
- [NOG protein co-treated with Phenylmercuric Acetate co-treated with the compound co-treated with 4-(5-benzo(1,3)dioxol-5-yl-4-pyridin-2-yl-1H-imidazol-2-yl)benzamide] results in increased expression of IRX4 mRNA (PMID 27188386)
- [NOG protein co-treated with Valproic Acid co-treated with the compound co-treated with 4-(5-benzo(1,3)dioxol-5-yl-4-pyridin-2-yl-1H-imidazol-2-yl)benzamide] results in increased expression of IRX4 mRNA (PMID 27188386)
- [NOG protein co-treated with entinostat co-treated with the compound co-treated with 4-(5-benzo(1,3)dioxol-5-yl-4-pyridin-2-yl-1H-imidazol-2-yl)benzamide] results in increased expression of IRX5 mRNA (PMID 27188386)
- [NOG protein co-treated with trichostatin A co-treated with the compound co-treated with 4-(5-benzo(1,3)dioxol-5-yl-4-pyridin-2-yl-1H-imidazol-2-yl)benzamide] results in increased expression of IRX5 mRNA (PMID 27188386)
- [NOG protein co-treated with Valproic Acid co-treated with the compound co-treated with 4-(5-benzo(1,3)dioxol-5-yl-4-pyridin-2-yl-1H-imidazol-2-yl)benzamide] results in increased expression of IRX5 mRNA (PMID 27188386)
- [NOG protein co-treated with mercuric bromide co-treated with the compound co-treated with 4-(5-benzo(1,3)dioxol-5-yl-4-pyridin-2-yl-1H-imidazol-2-yl)benzamide] results in increased expression of ISL1 mRNA (PMID 27188386)
- [NOG protein co-treated with Panobinostat co-treated with the compound co-treated with 4-(5-benzo(1,3)dioxol-5-yl-4-pyridin-2-yl-1H-imidazol-2-yl)benzamide] results in increased expression of ISL1 mRNA (PMID 27188386)
- [NOG protein co-treated with Phenylmercuric Acetate co-treated with the compound co-treated with 4-(5-benzo(1,3)dioxol-5-yl-4-pyridin-2-yl-1H-imidazol-2-yl)benzamide] results in increased expression of ISL1 mRNA (PMID 27188386)
- [NOG protein co-treated with Valproic Acid co-treated with the compound co-treated with 4-(5-benzo(1,3)dioxol-5-yl-4-pyridin-2-yl-1H-imidazol-2-yl)benzamide] results in increased expression of ISL1 mRNA (PMID 27188386)
- [NOG protein co-treated with mercuric bromide co-treated with the compound co-treated with 4-(5-benzo(1,3)dioxol-5-yl-4-pyridin-2-yl-1H-imidazol-2-yl)benzamide] results in increased expression of ISL2 mRNA (PMID 27188386)
- [NOG protein co-treated with p-Chloromercuribenzoic Acid co-treated with the compound co-treated with 4-(5-benzo(1,3)dioxol-5-yl-4-pyridin-2-yl-1H-imidazol-2-yl)benzamide] results in increased expression of ISL2 mRNA (PMID 27188386)
- [NOG protein co-treated with Phenylmercuric Acetate co-treated with the compound co-treated with 4-(5-benzo(1,3)dioxol-5-yl-4-pyridin-2-yl-1H-imidazol-2-yl)benzamide] results in increased expression of ISL2 mRNA (PMID 27188386)
- [NOG protein co-treated with entinostat co-treated with the compound co-treated with 4-(5-benzo(1,3)dioxol-5-yl-4-pyridin-2-yl-1H-imidazol-2-yl)benzamide] results in increased expression of ISM1 mRNA (PMID 27188386)
- [NOG protein co-treated with entinostat co-treated with the compound co-treated with 4-(5-benzo(1,3)dioxol-5-yl-4-pyridin-2-yl-1H-imidazol-2-yl)benzamide] results in increased expression of ISOC2 mRNA (PMID 27188386)
- [NOG protein co-treated with mercuric bromide co-treated with the compound co-treated with 4-(5-benzo(1,3)dioxol-5-yl-4-pyridin-2-yl-1H-imidazol-2-yl)benzamide] results in decreased expression of IST1 mRNA (PMID 27188386)
- [NOG protein co-treated with Phenylmercuric Acetate co-treated with the compound co-treated with 4-(5-benzo(1,3)dioxol-5-yl-4-pyridin-2-yl-1H-imidazol-2-yl)benzamide] results in decreased expression of IST1 mRNA (PMID 27188386)
- [NOG protein co-treated with trichostatin A co-treated with the compound co-treated with 4-(5-benzo(1,3)dioxol-5-yl-4-pyridin-2-yl-1H-imidazol-2-yl)benzamide] results in decreased expression of IST1 mRNA (PMID 27188386)
- [NOG protein co-treated with Valproic Acid co-treated with the compound co-treated with 4-(5-benzo(1,3)dioxol-5-yl-4-pyridin-2-yl-1H-imidazol-2-yl)benzamide] results in decreased expression of IST1 mRNA (PMID 27188386)
- [NOG protein co-treated with Valproic Acid co-treated with the compound co-treated with 4-(5-benzo(1,3)dioxol-5-yl-4-pyridin-2-yl-1H-imidazol-2-yl)benzamide] results in decreased expression of ITFG2 mRNA (PMID 27188386)
- [NOG protein co-treated with Valproic Acid co-treated with the compound co-treated with 4-(5-benzo(1,3)dioxol-5-yl-4-pyridin-2-yl-1H-imidazol-2-yl)benzamide] results in increased expression of ITGA2 mRNA (PMID 27188386)
- [NOG protein co-treated with Phenylmercuric Acetate co-treated with the compound co-treated with 4-(5-benzo(1,3)dioxol-5-yl-4-pyridin-2-yl-1H-imidazol-2-yl)benzamide] results in increased expression of ITGA3 mRNA (PMID 27188386)
- [NOG protein co-treated with mercuric bromide co-treated with the compound co-treated with 4-(5-benzo(1,3)dioxol-5-yl-4-pyridin-2-yl-1H-imidazol-2-yl)benzamide] results in decreased expression of ITGA4 mRNA (PMID 27188386)
- [NOG protein co-treated with p-Chloromercuribenzoic Acid co-treated with the compound co-treated with 4-(5-benzo(1,3)dioxol-5-yl-4-pyridin-2-yl-1H-imidazol-2-yl)benzamide] results in decreased expression of ITGA4 mRNA (PMID 27188386)
- [NOG protein co-treated with Phenylmercuric Acetate co-treated with the compound co-treated with 4-(5-benzo(1,3)dioxol-5-yl-4-pyridin-2-yl-1H-imidazol-2-yl)benzamide] results in decreased expression of ITGA4 mRNA (PMID 27188386)
- [NOG protein co-treated with trichostatin A co-treated with the compound co-treated with 4-(5-benzo(1,3)dioxol-5-yl-4-pyridin-2-yl-1H-imidazol-2-yl)benzamide] results in increased expression of ITGA4 mRNA (PMID 27188386)
- [NOG protein co-treated with Valproic Acid co-treated with the compound co-treated with 4-(5-benzo(1,3)dioxol-5-yl-4-pyridin-2-yl-1H-imidazol-2-yl)benzamide] results in increased expression of ITGA4 mRNA (PMID 27188386)
- [NOG protein co-treated with Vorinostat co-treated with the compound co-treated with 4-(5-benzo(1,3)dioxol-5-yl-4-pyridin-2-yl-1H-imidazol-2-yl)benzamide] results in increased expression of ITGA4 mRNA (PMID 27188386)
- [NOG protein co-treated with trichostatin A co-treated with the compound co-treated with 4-(5-benzo(1,3)dioxol-5-yl-4-pyridin-2-yl-1H-imidazol-2-yl)benzamide] results in decreased expression of ITGA6 mRNA (PMID 27188386)
- [NOG protein co-treated with Vorinostat co-treated with the compound co-treated with 4-(5-benzo(1,3)dioxol-5-yl-4-pyridin-2-yl-1H-imidazol-2-yl)benzamide] results in decreased expression of ITGA6 mRNA (PMID 27188386)
- [NOG protein co-treated with mercuric bromide co-treated with the compound co-treated with 4-(5-benzo(1,3)dioxol-5-yl-4-pyridin-2-yl-1H-imidazol-2-yl)benzamide] results in increased expression of ITGA8 mRNA (PMID 27188386)
- [NOG protein co-treated with Panobinostat co-treated with the compound co-treated with 4-(5-benzo(1,3)dioxol-5-yl-4-pyridin-2-yl-1H-imidazol-2-yl)benzamide] results in increased expression of ITGA8 mRNA (PMID 27188386)
- [NOG protein co-treated with Phenylmercuric Acetate co-treated with the compound co-treated with 4-(5-benzo(1,3)dioxol-5-yl-4-pyridin-2-yl-1H-imidazol-2-yl)benzamide] results in increased expression of ITGA8 mRNA (PMID 27188386)
- [NOG protein co-treated with trichostatin A co-treated with the compound co-treated with 4-(5-benzo(1,3)dioxol-5-yl-4-pyridin-2-yl-1H-imidazol-2-yl)benzamide] results in increased expression of ITGA8 mRNA (PMID 27188386)
- [NOG protein co-treated with Valproic Acid co-treated with the compound co-treated with 4-(5-benzo(1,3)dioxol-5-yl-4-pyridin-2-yl-1H-imidazol-2-yl)benzamide] results in increased expression of ITGA8 mRNA (PMID 27188386)
- [NOG protein co-treated with Vorinostat co-treated with the compound co-treated with 4-(5-benzo(1,3)dioxol-5-yl-4-pyridin-2-yl-1H-imidazol-2-yl)benzamide] results in increased expression of ITGA8 mRNA (PMID 27188386)
- [NOG protein co-treated with entinostat co-treated with the compound co-treated with 4-(5-benzo(1,3)dioxol-5-yl-4-pyridin-2-yl-1H-imidazol-2-yl)benzamide] results in increased expression of ITGA9 mRNA (PMID 27188386)
- [NOG protein co-treated with Panobinostat co-treated with the compound co-treated with 4-(5-benzo(1,3)dioxol-5-yl-4-pyridin-2-yl-1H-imidazol-2-yl)benzamide] results in increased expression of ITGA9 mRNA (PMID 27188386)
- [NOG protein co-treated with Phenylmercuric Acetate co-treated with the compound co-treated with 4-(5-benzo(1,3)dioxol-5-yl-4-pyridin-2-yl-1H-imidazol-2-yl)benzamide] results in increased expression of ITGA9 mRNA (PMID 27188386)
- [NOG protein co-treated with trichostatin A co-treated with the compound co-treated with 4-(5-benzo(1,3)dioxol-5-yl-4-pyridin-2-yl-1H-imidazol-2-yl)benzamide] results in increased expression of ITGA9 mRNA (PMID 27188386)
- [NOG protein co-treated with Valproic Acid co-treated with the compound co-treated with 4-(5-benzo(1,3)dioxol-5-yl-4-pyridin-2-yl-1H-imidazol-2-yl)benzamide] results in increased expression of ITGA9 mRNA (PMID 27188386)
- [NOG protein co-treated with Vorinostat co-treated with the compound co-treated with 4-(5-benzo(1,3)dioxol-5-yl-4-pyridin-2-yl-1H-imidazol-2-yl)benzamide] results in increased expression of ITGA9 mRNA (PMID 27188386)
- [NOG protein co-treated with entinostat co-treated with the compound co-treated with 4-(5-benzo(1,3)dioxol-5-yl-4-pyridin-2-yl-1H-imidazol-2-yl)benzamide] results in increased expression of ITGAM mRNA (PMID 27188386)
- [NOG protein co-treated with entinostat co-treated with the compound co-treated with 4-(5-benzo(1,3)dioxol-5-yl-4-pyridin-2-yl-1H-imidazol-2-yl)benzamide] results in decreased expression of ITGAV mRNA (PMID 27188386)
- [NOG protein co-treated with entinostat co-treated with the compound co-treated with 4-(5-benzo(1,3)dioxol-5-yl-4-pyridin-2-yl-1H-imidazol-2-yl)benzamide] results in decreased expression of ITGB5 mRNA (PMID 27188386)
- [NOG protein co-treated with Panobinostat co-treated with the compound co-treated with 4-(5-benzo(1,3)dioxol-5-yl-4-pyridin-2-yl-1H-imidazol-2-yl)benzamide] results in decreased expression of ITGB5 mRNA (PMID 27188386)
- [NOG protein co-treated with Phenylmercuric Acetate co-treated with the compound co-treated with 4-(5-benzo(1,3)dioxol-5-yl-4-pyridin-2-yl-1H-imidazol-2-yl)benzamide] results in decreased expression of ITGB5 mRNA (PMID 27188386)
- [NOG protein co-treated with trichostatin A co-treated with the compound co-treated with 4-(5-benzo(1,3)dioxol-5-yl-4-pyridin-2-yl-1H-imidazol-2-yl)benzamide] results in decreased expression of ITGB5 mRNA (PMID 27188386)
- [NOG protein co-treated with Valproic Acid co-treated with the compound co-treated with 4-(5-benzo(1,3)dioxol-5-yl-4-pyridin-2-yl-1H-imidazol-2-yl)benzamide] results in decreased expression of ITGB5 mRNA (PMID 27188386)
- [NOG protein co-treated with mercuric bromide co-treated with the compound co-treated with 4-(5-benzo(1,3)dioxol-5-yl-4-pyridin-2-yl-1H-imidazol-2-yl)benzamide] results in increased expression of ITGB6 mRNA (PMID 27188386)
- [NOG protein co-treated with Phenylmercuric Acetate co-treated with the compound co-treated with 4-(5-benzo(1,3)dioxol-5-yl-4-pyridin-2-yl-1H-imidazol-2-yl)benzamide] results in increased expression of ITGB6 mRNA (PMID 27188386)
- [NOG protein co-treated with Phenylmercuric Acetate co-treated with the compound co-treated with 4-(5-benzo(1,3)dioxol-5-yl-4-pyridin-2-yl-1H-imidazol-2-yl)benzamide] results in increased expression of ITGB8 mRNA (PMID 27188386)
- [NOG protein co-treated with belinostat co-treated with the compound co-treated with 4-(5-benzo(1,3)dioxol-5-yl-4-pyridin-2-yl-1H-imidazol-2-yl)benzamide] results in increased expression of ITIH5 mRNA (PMID 27188386)
- [NOG protein co-treated with entinostat co-treated with the compound co-treated with 4-(5-benzo(1,3)dioxol-5-yl-4-pyridin-2-yl-1H-imidazol-2-yl)benzamide] results in increased expression of ITIH5 mRNA (PMID 27188386)
- [NOG protein co-treated with mercuric bromide co-treated with the compound co-treated with 4-(5-benzo(1,3)dioxol-5-yl-4-pyridin-2-yl-1H-imidazol-2-yl)benzamide] results in increased expression of ITIH5 mRNA (PMID 27188386)

Compound: dorsomorphin (MeSH C516138)
